MNXR161090: Phospholipid: diacylglycerol acyltransferase (20:5(5Z,8Z,11Z,14Z,17Z)/20:5(5Z,8Z,11Z,14Z,17Z)/20:4(5Z,8Z,11Z,14Z))

Reaction: 1,2-Diacyl-sn-glycerol(20:5(5Z,8Z,11Z,14Z,17Z)/20:5(5Z,8Z,11Z,14Z,17Z)) + Phosphatidylcholine(20:5(5Z,8Z,11Z,14Z,17Z)/20:4(5Z,8Z,11Z,14Z)) = 1-20:5(5Z,8Z,11Z,14Z,17Z)-2-lysophosphatidylcholine + Triacylglycerol (20:5(5Z,8Z,11Z,14Z,17Z)/20:5(5Z,8Z,11Z,14Z,17Z)/20:4(5Z,8Z,11Z,14Z))
Not balanced or not checked.
Compounds:
- 1,2-Diacyl-sn-glycerol(20:5(5Z,8Z,11Z,14Z,17Z)/20:5(5Z,8Z,11Z,14Z,17Z)) (MNXM1091561; biggM:12dgr205n3)
- Phosphatidylcholine(20:5(5Z,8Z,11Z,14Z,17Z)/20:4(5Z,8Z,11Z,14Z)) (MNXM1093805; biggM:pc205n3204n6)
- 1-20:5(5Z,8Z,11Z,14Z,17Z)-2-lysophosphatidylcholine (MNXM1091654; biggM:1agpc205)
- Triacylglycerol (20:5(5Z,8Z,11Z,14Z,17Z)/20:5(5Z,8Z,11Z,14Z,17Z)/20:4(5Z,8Z,11Z,14Z)) (MNXM1094231; biggM:tag205n3205n3204n6)

The same reaction in each source database:
- BiGG PLDAGAT_EPA_EPA_ARA_PC_7_c (Phospholipid: diacylglycerol acyltransferase (20:5(5Z,8Z,11Z,14Z,17Z)/20:5(5Z,8Z,11Z,14Z,17Z)/20:4(5Z,8Z,11Z,14Z))): 1-20:5(5Z,8Z,11Z,14Z,17Z)-2-lysophosphatidylcholine + Triacylglycerol (20:5(5Z,8Z,11Z,14Z,17Z)/20:5(5Z,8Z,11Z,14Z,17Z)/20:4(5Z,8Z,11Z,14Z)) = 1,2-Diacyl-sn-glycerol(20:5(5Z,8Z,11Z,14Z,17Z)/20:5(5Z,8Z,11Z,14Z,17Z)) + Phosphatidylcholine(20:5(5Z,8Z,11Z,14Z,17Z)/20:4(5Z,8Z,11Z,14Z))
